hsa-miR-5580-3p
Mus musculus, miRTarBase

Content: experimentally tested microRNA to target interactions; genes are those of the organism named

Weak evidence from HITS-CLIP聽, PMID 24038734 (1):
- Cd59a (CD59a antigen)
